Proposed Schematic for AKR1B10 activating TLR4/NFKB signaling pathway by promoting FFA synthesis in NPC
AKR1B10 confers resistance to radiotherapy via FFA/TLR4/NF-κB axis in nasopharyngeal carcinoma. Xiangting Liu, et al. Int J Biol Sci. 2021;17(3):756-767. PMC7975703, Figure 7

Proposed Schematic for AKR1B10 activating TLR4/NF-κB signaling pathway by promoting FFA synthesis in NPC. AKR1B10-induced FFA synthesis activates the TLR4/ NF-κB signaling axis, IKBα phosphorylation and NF-κB nuclear translocation, which then regulates cell cycle arrest and DNA damage repair. IR: irradiation; FFA: Free fatty acid; →, activation or upregulation; ┴ inhibition or downregulation.

Possible Homo sapiens genes, matched automatically to the figure's text: TLR4, TOLLIP, MYD88, AKR1B10
